An enzyme

The enzyme described above: Transferred to 1.21.3.3
EC 1.5.3.9
Class: Oxidoreductases > Acting on the CH-NH group of donors > With oxygen as acceptor

## Comment
- Transferred entry: reticuline oxidase. Now EC 1.21.3.3, reticuline oxidase

## History
- EC 1.5.3.9 created 1989, modified 1999, deleted 2002
